(1S,2S)-1,2-Dihydronaphthalene-1,2-diol
KEGG compound C04514
Also called: trans-1,2-Dihydronaphthalene-1,2-diol

Properties:
- Formula: C10H10O2
- Exact mass: 162.0681
- Mol weight: 162.1852

Cross-references:
- PubChem: 7127
- ChEBI: 28809
- NIKKAJI: J81.529B
